Lipids LipidProduction in an unnamed organism
Subsystem of plata_orig_xml (BioModels MODEL2408040005), a genome-scale metabolic model of an unnamed organism. It holds 74 reactions and 1 gene.

reaction | equation | compartment | EC | gene rule | PMID
pc_prod | Phosphatidylcholine -> all_pc | cytoplasm | - | - | -
Lipid_prod | 0.519 holesterol + 14 sphingomyelin + 1.5 triacylglycerol + 35 all_pc + 18 all_pe + 4.25 all_pi + 1.5 all_pg + 0.2 all_apg + 4 all_dgl -> lipid | cytoplasm | - | - | -
pe_prod1 | phosphatidylethanolamine didodecanoyl n C120 -> all_pe | cytoplasm | - | - | -
pe_prod2 | phosphatidylethanolamine ditetradecanoyl n C140 -> all_pe | cytoplasm | - | - | -
pe_prod3 | phosphatidylethanolamine ditetradec 7 enoyl n C141 -> all_pe | cytoplasm | - | - | -
pe_prod4 | phosphatidylethanolamine dihexadecanoyl n C160 -> all_pe | cytoplasm | - | - | -
pe_prod5 | phosphatidylethanolamine dihexadec 9enoyl n C161 -> all_pe | cytoplasm | - | - | -
pe_prod6 | phosphatidylethanolamine dioctadecanoyl n C180 -> all_pe | cytoplasm | - | - | -
pe_prod7 | phosphatidylethanolamine dioctadec 11 enoyl n C181 -> all_pe | cytoplasm | - | - | -
pe_prod8 | phosphatidylethanolamine -> all_pe | cytoplasm | - | - | -
pe_prod9 | 1 Acyl sn glycero 3 phosphoethanolamine n C120 -> all_pe | cytoplasm | - | - | -
pe_prod10 | 1 Acyl sn glycero 3 phosphoethanolamine n C140 -> all_pe | cytoplasm | - | - | -
pe_prod11 | 1 Acyl sn glycero 3 phosphoethanolamine n C141 -> all_pe | cytoplasm | - | - | -
pe_prod12 | 1 Acyl sn glycero 3 phosphoethanolamine n C160 -> all_pe | cytoplasm | - | - | -
pe_prod13 | 1 Acyl sn glycero 3 phosphoethanolamine n C161 -> all_pe | cytoplasm | - | - | -
pe_prod14 | 1 Acyl sn glycero 3 phosphoethanolamine n C180 -> all_pe | cytoplasm | - | - | -
pe_prod15 | 1 Acyl sn glycero 3 phosphoethanolamine n C181 -> all_pe | cytoplasm | - | - | -
pe_prod16 | 2 Acyl sn glycero 3 phosphoethanolamine n C120 -> all_pe | cytoplasm | - | - | -
pe_prod17 | 2 Acyl sn glycero 3 phosphoethanolamine n C140 -> all_pe | cytoplasm | - | - | -
pe_prod18 | 2 Acyl sn glycero 3 phosphoethanolamine n C141 -> all_pe | cytoplasm | - | - | -
pe_prod19 | 2 Acyl sn glycero 3 phosphoethanolamine n C160 -> all_pe | cytoplasm | - | - | -
pe_prod20 | 2 Acyl sn glycero 3 phosphoethanolamine n C161 -> all_pe | cytoplasm | - | - | -
pe_prod21 | 2 Acyl sn glycero 3 phosphoethanolamine n C180 -> all_pe | cytoplasm | - | - | -
pe_prod22 | 2 Acyl sn glycero 3 phosphoethanolamine n C181 -> all_pe | cytoplasm | - | - | -
ps_prod1 | phosphatidylserine didodecanoyl n C120 -> all_ps | cytoplasm | - | - | -
ps_prod2 | phosphatidylserine ditetradecanoyl n C140 -> all_ps | cytoplasm | - | - | -
ps_prod3 | phosphatidylserine ditetradec 7 enoyl n C141 -> all_ps | cytoplasm | - | - | -
ps_prod4 | phosphatidylserine dihexadecanoyl n C160 -> all_ps | cytoplasm | - | - | -
ps_prod5 | phosphatidylserine dihexadec 9 enoyl n C161 -> all_ps | cytoplasm | - | - | -
ps_prod6 | phosphatidylserine dioctadecanoyl n C180 -> all_ps | cytoplasm | - | - | -
ps_prod7 | phosphatidylserine dioctadec 11 enoyl n C181 -> all_ps | cytoplasm | - | - | -
pi_prod1 | phosphatidyl 1D myo 4 inositol -> all_pi | cytoplasm | - | - | -
pi_prod2 | phosphatidyl 1D myo 3 inositol -> all_pi | cytoplasm | - | - | -
pi_prod3 | phosphatidyl 1D myo inositol -> all_pi | cytoplasm | - | - | -
pi_prod4 | phosphatidylinositol -> all_pi | cytoplasm | - | - | -
pg_prod1 | Phosphatidylglycerol didodecanoyl n C120 -> all_pg | cytoplasm | - | - | -
pg_prod2 | Phosphatidylglycerol ditetradecanoyl n C140 -> all_pg | cytoplasm | - | - | -
pg_prod3 | Phosphatidylglycerol ditetradec 7 enoyl n C141 -> all_pg | cytoplasm | - | - | -
pg_prod4 | Phosphatidylglycerol dihexadecanoyl n C160 -> all_pg | cytoplasm | - | - | -
pg_prod5 | Phosphatidylglycerol dihexadec 9 enoyl n C161 -> all_pg | cytoplasm | - | - | -
pg_prod6 | Phosphatidylglycerol dioctadecanoyl n C180 -> all_pg | cytoplasm | - | - | -
pg_prod7 | Phosphatidylglycerol dioctadec 11 enoyl n C181 -> all_pg | cytoplasm | - | - | -
acylpg_prod1 | acyl phosphatidylglycerol n C120 -> all_apg | cytoplasm | - | - | -
acylpg_prod2 | acyl phosphatidylglycerol n C140 -> all_apg | cytoplasm | - | - | -
acylpg_prod3 | acyl phosphatidylglycerol n C141 -> all_apg | cytoplasm | - | - | -
acylpg_prod4 | acyl phosphatidylglycerol n C160 -> all_apg | cytoplasm | - | - | -
acylpg_prod5 | acyl phosphatidylglycerol n C161 -> all_apg | cytoplasm | - | - | -
acylpg_prod6 | acyl phosphatidylglycerol n C180 -> all_apg | cytoplasm | - | - | -
acylpg_prod7 | acyl phosphatidylglycerol n C181 -> all_apg | cytoplasm | - | - | -
dgl_prod1 | diacylglycerol -> all_dgl | cytoplasm | - | - | -
dgl_prod2 | 1 2 Diacyl sn glycerol didodecanoyl n C120 -> all_dgl | cytoplasm | - | - | -
dgl_prod3 | 1 2 Diacyl sn glycerol ditetradecanoyl n C140 -> all_dgl | cytoplasm | - | - | -
dgl_prod4 | 1 2 Diacyl sn glycerol ditetradec 7 enoyl n C141 -> all_dgl | cytoplasm | - | - | -
dgl_prod5 | 1 2 Diacyl sn glycerol dihexadecanoyl n C160 -> all_dgl | cytoplasm | - | - | -
dgl_prod6 | 1 2 Diacyl sn glycerol dihexadec 9 enoyl n C161 -> all_dgl | cytoplasm | - | - | -
dgl_prod7 | 1 2 Diacyl sn glycerol dioctadecanoyl n C180 -> all_dgl | cytoplasm | - | - | -
dgl_prod8 | 1 2 Diacyl sn glycerol dioctadec 11 enoyl n C181 -> all_dgl | cytoplasm | - | - | -
acoa_prod1 | Butanoyl_CoA -> acoa | cytoplasm | - | - | -
GAT_c | diacylglycerol + acoa -> Coenzyme_A + triacylglycerol | cytoplasm | 2.3.1.20 | PFC0995c | -
acoa_prod2 | Acetoacetyl_CoA -> acoa | cytoplasm | - | - | -
acoa_prod3 | Acetyl_CoA -> acoa | cytoplasm | - | - | -
acoa_prod4 | Decanoyl CoA n C100CoA -> acoa | cytoplasm | - | - | -
acoa_prod5 | Dodecanoyl CoA n C120CoA -> acoa | cytoplasm | - | - | -
acoa_prod6 | Hexadecenoyl CoA n C161CoA -> acoa | cytoplasm | - | - | -
acoa_prod7 | Hexanoyl CoA n C60CoA -> acoa | cytoplasm | - | - | -
acoa_prod8 | malcoa -> acoa | cytoplasm | - | - | -
acoa_prod9 | Octanoyl CoA n C80CoA -> acoa | cytoplasm | - | - | -
acoa_prod10 | Octadecynoyl CoA n C182CoA -> acoa | cytoplasm | - | - | -
acoa_prod11 | Octadecenoyl CoA n C181CoA -> acoa | cytoplasm | - | - | -
acoa_prod12 | Palmitoyl CoA n C160CoA -> acoa | cytoplasm | - | - | -
acoa_prod13 | Propanoyl_CoA -> acoa | cytoplasm | - | - | -
acoa_prod14 | Stearoyl CoA n C180CoA -> acoa | cytoplasm | - | - | -
acoa_prod15 | Tetradecanoyl CoA n C140CoA -> acoa | cytoplasm | - | - | -
acoa_prod16 | Tetradecenoyl CoA n C141CoA -> acoa | cytoplasm | - | - | -